A KEGG ortholog group

The ortholog described above: SKI family transcriptional corepressor 1
KEGG ortholog K28745
Symbol: SKOR1

[Genes in model organisms]
Homo sapiens (human): SKOR1
